Possible Homo sapiens genes, matched automatically to the figure's text: LYST

Caption: Flavonoid biosynthetic pathway. Enzymes involved in anthocyanin biosynthesis and side branches leading to related flavonoid pathways are shown. PAL, phenylalanine ammonialyase; C4H, cinnamate 4-hydroxylase; 4Cl, coumarate:CoA ligase; CHS, chalcone synthase; CHI, chalcone isomerase; F3H, flavanone 3β-hydroxylase; F3′H, dihydroflavonol 3′ hydroxylase; F3′5′H, dihydroflavonol 3′5′ hydroxylase; DFR, dihydroflavonol reductase; ANS, anthocyanidin synthase; UF3GT, UDP-glucose flavonol 3-0-glucosyl transferase; RT, rhamnosyl transferase.
Paper: Flower color variation: A model for the experimental study  of evolution. Michael T. Clegg, et al. Proc Natl Acad Sci U S A. 2000 Jun 20;97(13):7016-7023. PMC34378, Figure 2
Pathway figure: Flavonoid biosynthetic pathway
